Curated chemical-gene interactions, Comparative Toxicogenomics Database
Organism: Homo sapiens

The compound binds to protein:
- DRD2 (PMID 15469457)

Compound: idobenzamide (MeSH C426805)
